Reaction: NAD+ + trans-Cyclohexane-1,2-diol <-> NADH + H+ + 2-Hydroxycyclohexan-1-one (SABIO-RK)
Pathways: Caprolactam degradation; Microbial metabolism in diverse environments
KEGG Reaction: R03279